2-Oxostearate (cpd00645) in ModelSEED biochemistry

formula C18H33O3, charge -1, mass 297.0; SMILES CCCCCCCCCCCCCCCCC(=O)C(=O)[O-]; InChIKey JUCAMRNDACLKGY-UHFFFAOYSA-M

Synonyms: 2-Oxooctadecanoic acid; 2-oxooctadecanoate

KEGG C00869; MetaCyc 2-OXOSTEARATE; ChEBI 17162

Formed in:
- NAD + (R)-2-Hydroxystearate <=> NADH + H+ + 2-Oxostearate (rxn02163, EC 1.1.1.98)
- NAD + (S)-2-Hydroxystearate <=> NADH + H+ + 2-Oxostearate (rxn02164, EC 1.1.1.99)
- O2 + 2-hydroxyoctadecanoate => H2O2 + 2-Oxostearate (rxn56633)